A compound

[Properties]
  Formula: C10H12N4O4
  Exact mass: 252.0859
  Mol weight: 252.23

[Reactions]
  this compound + H2O <=> Purine + D-Ribose (R02341, EC 3.2.2.1)
  Diphosphate + this compound <=> Orthophosphate + Purine mononucleotide (R03699, EC 2.7.1.143)
  this compound + Orthophosphate <=> Purine + alpha-D-Ribose 1-phosphate (R08368, EC 2.4.2.1)

[Classification]
  Glycosides > N-glycosides

This compound is N-D-Ribosylpurine.
KEGG compound C15586
Also called: Purine nucleoside; Purine ribonucleoside

[Comment]
  Generic compound in reaction hierarchy

[Cross-references]
  PubChem: 17396578
  ChEBI: 18255
  PDB-CCD: PUR[PDBj]
  J-GLOBAL: J1.609H
